Reaction: diphosphate (MNXM11) + (+)-alpha-santalene (MNXM735743) = (2Z,6Z)-farnesyl diphosphate (MNXM732546)
Mass and charge balanced.
Compounds:
- diphosphate (MNXM11; chebi:33019), HO7P2, charge -3, SMILES [H]OP(=O)([O-])OP(=O)([O-])[O-]
- (+)-alpha-santalene (MNXM735743; chebi:61677), C15H24, charge 0, SMILES CC(C)=CCC[C@]1(C)[C@H]2C[C@@H]3[C@H](C2)[C@@]31C
- (2Z,6Z)-farnesyl diphosphate (MNXM732546; chebi:60374), C15H25O7P2, charge -3, SMILES CC(C)=CCC/C(C)=C\CC/C(C)=C\COP(=O)([O-])OP(=O)([O-])[O-]

The same reaction in each source database:
- KEGG: 2-cis,6-cis-Farnesyl diphosphate <=> (+)-alpha-Santalene + Diphosphate
- MetaCyc: (2Z,6Z)-farnesyl diphosphate => (+)-alpha-santalene + diphosphate
- Rhea: (2Z,6Z)-farnesyl diphosphate = (+)-alpha-santalene + diphosphate
- ModelSEED: (2Z,6Z)-Farnesyl diphosphate = PPi + H+ + (+)-alpha-Santalene

Names: (2Z,6Z)-farnesyl diphosphate lyase (cyclizing;(+)-alpha-santalene-forming); (+)-alpha-santalene synthase [(2Z,6Z)-farnesyl diphosphate cyclizing]; (2Z,6Z)-farnesyl diphosphate lyase [cyclizing, (+)-alpha-santalene-forming]; R09608; SBS (ambiguous)
EC numbers: 4.2.3.50 ((+)-alpha-santalene synthase [(2Z,6Z)-farnesyl diphosphate cyclizing])
Source identifiers: KEGG R09608, MetaCyc RXN-10567, Rhea 30463, ModelSEED rxn16450
MetaNetX MNXR150582
